TRNA modification in Agrobacterium fabrum (strain C58 / ATCC 33970) (Agrobacterium tumefaciens (strain C58))

Class: tRNA modification

Member: tRNA-cytidine(32) 2-sulfurtransferase, gene ttcA (Atu1858), UniProt Q7CYD2, EC 2.8.1.-
  cytidine(32) in tRNA + S-sulfanyl-L-cysteinyl-[cysteine desulfurase] + AH2 + ATP => 2-thiocytidine(32) in tRNA + L-cysteinyl-[cysteine desulfurase] + A + AMP + diphosphate + H(+) [RHEA:57048]
  Cofactors: Mg(2+), [4Fe-4S] cluster
  Location: Cytoplasm
  Evidence for the pathway: by sequence model
